# Mapk7 (mitogen-activated protein kinase 7)

Organism: Mus musculus
Source: PhosphoSitePlus regulatory sites

Modified sites with a known effect (10):
- K6 sumoylation: __MAEPLkEEDGEDG | function: molecular association, regulation | process: apoptosis, induced; transcription, inhibited; signaling pathway regulation | protein binding: SRC-1 (disrupted) | PMID 18218985; 18467627
- K22 sumoylation: GEPPGRVkAEPVHTA | function: molecular association, regulation | process: apoptosis, induced; transcription, inhibited; signaling pathway regulation | protein binding: SRC-1 (disrupted) | PMID 18218985; 18467627
- T219 phosphorylation: AEHQYFMtEYVATRW | domain Pkinase | process: carcinogenesis, induced; cell adhesion, induced; signaling pathway regulation | note: ERK5/ P70S6K/RAC1 pathway | PMID 33687949
- Y221 phosphorylation: HQYFMTEyVATRWYR | domain Pkinase | process: carcinogenesis, induced; cell adhesion, induced; signaling pathway regulation | note: ERK5/ P70S6K/RAC1 pathway | PMID 33687949
- S486 phosphorylation: LKAALLKsLRSRLRD | function: molecular association, regulation; enzymatic activity, inhibited | protein binding: 14-3-3 beta (induced) | PMID 14679215
- S496 phosphorylation: SRLRDGPsAPLEAPE | function: sumoylation | process: cell cycle regulation; endocytosis, altered; carcinogenesis, altered; cell motility, induced; apoptosis, induced; transcription, induced; transcription, inhibited | note: endothelial inflammation; alters phagocytosis; decreasesd eNOS expression and increased VCAM-1 expression; inflamation; induces NRF2 sumoylation | PMID 23243209; 29594152; 30586719; 37264926; 37307577
- T723 phosphorylation: LPPVFSGtPKGSGAG | process: transcription, altered | PMID 17928297
- S760 phosphorylation: PQDGQADsASLSASL | process: transcription, altered | PMID 17928297
- S764 phosphorylation: QADSASLsASLLADW | process: transcription, altered | PMID 17928297
- S766 phosphorylation: DSASLSAsLLADWLE | process: transcription, altered | PMID 17928297

Protein type: EC 2.7.11.24; KINASE; Kinase, protein; Protein kinase, CMGC; Protein kinase, Ser/Thr (non-receptor)
UniProt: Q9WVS8
